# cytochrome P450 family 309
KEGG ortholog K15006
Symbol: CYP309
EC: 1.14.-.-

Genes in model organisms:
Drosophila melanogaster (fruit fly): Cyp309a2, Cyp309a1
